# NatB complex
Organism: Saccharomyces cerevisiae S288C
Source: CYC2008 curated catalogue

Subunits:
- MDM20
- NAT3

Method: Affinity Capture-Western
References: PMID 12783868